Possible Caenorhabditis elegans genes, matched automatically to the figure's text: pmt-1, pmt-2, pcyt-1, cept-1, cept-2

Caption: Sequential methylation (red) and Kennedy (blue) pathways for biosynthesis of phosphatidylcholine (PtdCholine) in C. elegans. The sequential methylation pathway starts with phosphoethanolamine (pEA) to produce phosphocholine (pCholine) through two methylation steps catalyzed by the phosphoethanolamine N-methyltransferases, PMT-1 and PMT-2 (). Phosphomonomethylethanolamine (pMME) and phosphodimethylethanolamine (pDME) are the methylated intermediates. pCholine is also produced by phosphorylation of choline by choline kinases. pCholine is converted to cytidine diphosphate (CDP)-choline by CTP:phosphocholine cytidylyltransferase PCYT-1. Finally, PtdCholine is produced by the choline-ethanolamine phosphotransferases CEPT-1 or CEPT-2 using diacylglycerol and CDP-choline as substrates.
Paper: Epidermal Growth Factor Receptor Cell Survival Signaling Requires Phosphatidylcholine Biosynthesis. Matt Crook, et al. G3 (Bethesda). 2016 Nov;6(11):3533-3540. PMC5100852, F4
Pathway figure: Sequential methylation (red) and Kennedy (blue) pathways for biosynthesis of phosphatidylcholine (PtdCholine) in C
